Possible Homo sapiens genes, matched automatically to the figure's text: CTSC, CCR2, UBXN11, CSE1L, LRTOMT, NDST2, SULT1A3

Caption: Regulatory network generated by triple-gene mutual interaction (TGMI) algorithm for the Populus lignin biosynthesis pathway using the RNA-Seq data from Populus Gene Expression Atlas and AspWood datasets. Green nodes represent monolignol biosynthetic genes. Red nodes are transcription factors (TF) and node size represent frequency of TF. Edges represent regulatory relationships from TGMI algorithm.
Paper: Transcriptional and Post-transcriptional Regulation of Lignin Biosynthesis Pathway Genes in Populus. Jin Zhang, et al. Front Plant Sci. 2020;11:652. PMC7262965, F3
Pathway figure: Regulatory network generated by triple-gene mutual interaction (TGMI) algorithm for the Populus lignin biosynthesis pathway using the RNA-Seq data from Populus Gene Expression Atlas and AspWood datasets
